Short-term retinoic acid treatment sustains pluripotency and suppresses differentiation of human induced pluripotent stem cells
Short-term retinoic acid treatment sustains pluripotency and suppresses differentiation of human induced pluripotent stem cells. Maria Teresa De Angelis, et al. Cell Death Dis. 2018 Jan;9(1):6. PMC5849042, F6

i Under standard culture conditions, hiPSCs show a remarkable potential to self-renew while maintaining their pluripotency when the circuitry of pluripotency network is activated; on the other hand, hiPSCs can give rise to any cell lineage when the pluripotency network is inactivated upon stimulation of differentiation. ii Short-term RA treatment of hiPSCs regulates pluripotency and differentiation through inhibition of the canonical Wnt pathway and activation of mTOR signaling. hiPSCs exposed to RA maintain pluripotency in culture and improve the differentiation potential
